PI3K-AKT (phosphatidylinositol-4,5-bisphosphate 3-kinase-AKT) signaling pathway
Transcriptional landscapes at the intersection of neuronal apoptosis and substance P-induced survival: exploring pathways and drug targets. S Paparone, et al. Cell Death Discov. 2016;2:16050. PMC4979452, F4

PI3K-AKT (phosphatidylinositol-4,5-bisphosphate 3-kinase-AKT) signaling pathway. The PI3K-PKB/AKT pathway is controlled by a multistep process. Activated receptors directly stimulate class 1A PI3Ks bound via their regulatory subunit or adapter molecules such as the insulin receptor substrate (IRS) proteins. This triggers activation of PI3K and conversion of PIP2 (phosphatidylinositol-4,5-bisphosphate) into PIP3 (phosphatidylinositol3,4,5-trisphosphate). PKB/AKT binds to PIP3 at the plasma membrane, allowing PDK1 to activate PKB/AKT. Physiological roles of AKT include activation of protein synthesis, inhibition of apoptosis, cell cycle progression and transcription factors regulation. These are exerted by phosphorylation of a variety of downstream substrates, including caspase-3, BAX, BAD, Bcl-XL, FKHR, IKK, NF-κB, GSK3, AR, MDM2, CREB, p21, p70S6K1, JIP1 scaffold protein and a series of initiation factors. Dephosphorylation by protein phosphatase-2A (PP2A) and the conversion of PIP3 to PIP2 by PTEN antagonize AKT signaling. Pathway objects and links are described separately in .

Candidate Homo sapiens genes, from OCR of the figure and alias matching: TNF, IGF1R, NGFR, IGF2, EGFR, FGFR2, TRADD, PTEN, ARHGEF1, APIP
